Pathway: Carbohydrate acid metabolism
Organism: Trichoderma reesei (Filamentous fungus) (Hypocrea jecorina)

Class: Carbohydrate acid metabolism

Member: D-galacturonate reductase, gene gar1, UniProt Q3ZFI7, EC 1.1.1.365
  L-galactonate + NADP(+) = aldehydo-D-galacturonate + NADPH + H(+) [RHEA:26345] PMID:16101307
  Evidence for the pathway: experimental (PMID:16101307)
Member: D/L-glyceraldehyde reductase, gene gld1, UniProt Q0GYU5, EC 1.1.1.372
  glycerol + NADP(+) = L-glyceraldehyde + NADPH + H(+) [RHEA:38111] PMID:16930134
  glycerol + NADP(+) = D-glyceraldehyde + NADPH + H(+) [RHEA:23592] PMID:16930134
Member: L-threo-3-deoxy-hexylosonate aldolase, gene lga1, UniProt A6Y9S5, EC 4.1.2.54
  2-dehydro-3-deoxy-L-galactonate = L-glyceraldehyde + pyruvate [RHEA:38107] PMID:17609199
  Evidence for the pathway: experimental (PMID:17609199)
Member: L-galactonate dehydratase, gene lgd1, UniProt Q0QWS4, EC 4.2.1.146
  L-galactonate = 2-dehydro-3-deoxy-L-galactonate + H2O [RHEA:38103] PMID:16879654
  Cofactors: Mg(2+)
  Evidence for the pathway: experimental (PMID:16879654)
